SETD4: pathway-derived functional interactions
Reactome functional interaction network. Organism: Homo sapiens.

- SETD4 is acted on by [expression control] ELF1.